Compound: Viridicatin
KEGG compound C22644

Reactions
- (-)-Cyclopenine <=> Viridicatin + Methyl isocyanate (R13135, EC 4.1.99.27)
